Increase, Lipid peroxidation leads to decreased, Fertility
Key event relationship 2879, AOP-Wiki
Upstream event: Increase, Lipid peroxidation
Downstream event: decreased, Fertility

Taxa (evidence): fish (high), mammals (high)
Life stages: Juvenile (high), Adults (high), Adult, reproductively mature (high)
Sex: Unspecific (high)

Part of:
- Glutathione conjugation leading to reproductive dysfunction via oxidative stress (AOP 492)

Biological plausibility:
Biological plausibility of this KER lies in the fact that lipid peroxidation in gonad membranes induces morphological changes in seminiferous tubules, and degeneration of ovarian follicles and Sertoli and Leydig cells in testicles, damage to gametic cells, and, consequently, reduction of their viability. This directly affects animal reproductive capability, for it reduces quality and production of oocytes and spermatocytes, as well as decreases egg and sperm release (spawn), leading to a drop-in fertilization rate (Tillitt et al. 2010; Papoulias et al. 2014; Song et al. 2014; Dasmahapatra et al. 2020; Biswas et al. 2020; Mu et al. 2022).

Empirical evidence:
Just like the other KERs, the adjacent relation here assessed is also observed in different species and models used in toxicological studies. Nevertheless, evidence gathered here shows that occurrence of lipid peroxidation triggered by ATZ, DEM and Hg leading to fertility impairment is limited to fishes and mammals. In this case, mammals have their reproductive capability reduced mainly because of morphological changes and poor quality of gametes.
Sexually mature female Wistar rats treated by a daily gavage of 0, 5, 25 and 125 mg/Kg ATZ for 28 consecutive days exhibited lipid peroxidation and ovarian atresia significantly increased in a dose-dependent manner in ATZ-treated animals (Zhao et al. 2014). In male Sprague-Dawley rats exposed to ATZ by gavage (0, 38.5, 77, and 154 mg/Kg bw/day) for 30 days had significant adverse effects on the reproductive system, with the animals showing a decreased level of total antioxidant capacity (TAC) in a dose-dependent manner, a depletion in GSH and an increased MDA content at the highest dose, followed by not only irregular and disordered arrangement of the seminiferous epithelium, but also a decreased number of spermatozoa and augmented spermatozoa abnormality rate in groups treated with 77, and 154 mg/Kg of ATZ (Song et al. 2014).
Corroborating these data, Farombi et al. (2013) showed that male Wistar rats administered with ATZ at a dose equivalent to 120 mg/Kg body weight each day for 16 days displayed augmented MDA levels in testicles and epididymis, as well an increased number of sperm abnormalities and reduced sperm production, sperm motility and epididymal and testicular sperm numbers. Moreover, degeneration of seminiferous tubules in testicles with the presence of defoliation was noted as well (Farombi et al. 2013). In adult male Albino rats, ATZ (120 mg/Kg bw) causes significantly increased malondialdehyde (MDA) serum level and also diminished total antioxidant capacity (TAC), besides inducing a significant rise in sperm cell abnormalities (Abdel Aziz et al. 2018). In addition, pathological lesions such as disorganized seminiferous tubules with degenerated and irregularly arranged necrotized germinal cells were also reported (Abdel Aziz et al. 2018). This very ATZ dosage orally administered in rats caused an increase in MDA formation in the liver, testis and epididymis, along with an inhibition of GST activities, and decreased epididymal and testicular sperm number, sperm motility, daily sperm production and increased number of dead and abnormal sperm in animals (Adesiyan et al. 2011).
Kalia & Bansal (2008) found in their study that male Balb/c mice treated with DEM (52 μM) underwent a decrease in GSH content, and increased ROS generation and lipid peroxidation in testicles, followed by augmented apoptosis in germ cells, as well as a significant reduction in the number of these cells (Kalia and Bansal 2008). A lower dose of this compound (8.7 μM) daily and intraperitoneally injected, for two weeks, resulted in depleted GSH and increase in testis GSSG levels. As a consequence sperm motility was decreased by 40%, and epididymal sperm count was significantly reduced in DEM-treated animals. Beyond that, fertility status was also affected by DEM exposure, with a 34% diminishment compared to the control group, and there was a reduction in litter size as well (Kaur, Kalia, and Bansal 2006).
Using Hg in order to induce oxidative stress, these kinds of results also occur in different taxa. Male Wistar rats continuously exposed to 0, 50 and 100 ppm Hg for 90 days through oral administration in the drinking water displayed a significant increase in testicular MDA, along with specific alterations in the histoarchitecture of testis, including disintegration of germinal epithelium of seminiferous tubules, detachment and degenerative changes of lining cells, increased space between the seminiferous tubules and their lumen enlarged in a dose-dependent manner (Boujbiha et al. 2009). Interestingly, Hg-treated males were mated with normal cyclic females and they showed a decline in reproductive performance. In another study, the heavy metal led to an increase in ROS and MDA levels in testes and epididymis 60 days post-exposure in Wistar rats submitted to a first dose of 4.6 μg/Kg and subsequent doses of 0.07 μg/Kg/day, as well as decreased sperm number, increased sperm transit time in epididymis and impaired sperm morphology (Rizzetti et al. 2017). In fishes, sublethal doses of mercury (II) chloride (0.04 and 0.12 ppm) for 30 days caused a significant increase in testicle lipid peroxidation, DNA fragmentation, and a decrease in sperm count, activity and motility in relation to the control group in African sharptooth catfish (Clarias gariepinus) (Ibrahim, Banaee, and Sureda 2019). In addition to that, histopathological alterations in testis sections including rupture of interlobular connective tissue, lessening of spermatogonia, derangement of spermatogenesis and low spermatozoa counting were also observed (Ibrahim, Banaee, and Sureda 2019).

Quantitative understanding:
With regard to KER4, several studies have brought quantitative data concerning the negative correlation between lipid peroxidation and fertility disorders of vertebrate organisms (Gomez, Irvine, and Aitken 1998; Hsieh, Chang, and Lin 2006; Aitken et al. 2007; Abarikwu et al. 2010; Mihalas et al. 2017).

Response-response relationship:
According to (Gomez, Irvine, and Aitken 1998), there is a negative relationship between malondialdehyde and 4-hydroxyalkenal production (MDA + 4-HA) and loss of motility in human spermatozoa. The higher the amount of these peroxidation products, the lower the cell motility. A negative correlation between sperm numbers and testicular and epididymal MDA levels (-0.85 and -0.68 correlation coefficient r, respectively) was also found by (Abarikwu et al. 2010) in rats exposed to ATZ for 7 and 16 days. Conversely, the authors observed a positive correlation between abnormal sperm rate and testicular and epididymal MDA levels (+0.78 and +0.89).
Hsieh et al. (2006), assessing MDA levels and sperm quality of 51 subfertile men, were able to establish two formulas to associate lipid peroxidation with sperm concentration and motility, which are represented, respectively, by:
MDA = - 0.0045 x sperm cell concentration + 2.23;
and
MDA = - 0.014 x sperm motility + 2.62.
On the other hand, (Mihalas et al. 2017) brought important quantitative data about the direct relation between lipid peroxidation and reduction of quality in oocytes. Experimental evidences showed that the lipid peroxidation product 4-HNE, at 0, 5, 10, 20, 30 and 50 µM, induces a dose-dependent decrease in meiotic competence during in vitro oocyte maturation, as well as aneuploidies in germinal vesicle (GV) oocytes from 20 µM of 4-HNE. They still reported this happens because tubulins, component proteins of microtubules of the mitotic spindle, generate adducts with 4-HNE.

Taxonomic applicability:
Considering the empirical domain of the evidence, the increased lipid peroxidation leading to impaired fertility is known to occur in fish and mammals, but, based on scientific reasoning, the biologically plausible domain of applicability may also have relevance for amphibians, reptiles, birds and and invertebrates with sexual reproduction. It can be measured in juveniles and adults and in both male and female species.

References:
Tillitt, Donald E., Diana M. Papoulias, Jeffrey J. Whyte, and Catherine A. Richter. 2010. “Atrazine Reduces Reproduction in Fathead Minnow (Pimephales Promelas).” Aquatic Toxicology 99 (2): 149–59.
Papoulias, Diana M., Donald E. Tillitt, Melaniya G. Talykina, Jeffrey J. Whyte, and Catherine A. Richter. 2014. “Atrazine Reduces Reproduction in Japanese Medaka (Oryzias Latipes).” Aquatic Toxicology 154 (September): 230–39.
Song, Yang, Zhen Chao Jia, Jin Yao Chen, Jun Xiang Hu, and Li Shi Zhang. 2014. “Toxic Effects of Atrazine on Reproductive System of Male Rats.” Biomedical and Environmental Sciences: BES 27 (4): 281–88.
Dasmahapatra, Asok K., Doris K. Powe, Thabitha P. S. Dasari, and Paul B. Tchounwou. 2020. “Assessment of Reproductive and Developmental Effects of Graphene Oxide on Japanese Medaka (Oryzias Latipes).” Chemosphere 259 (November): 127221.
Biswas, Subhasri, Soumyajyoti Ghosh, Anwesha Samanta, Sriparna Das, Urmi Mukherjee, and Sudipta Maitra. 2020. “Bisphenol A Impairs Reproductive Fitness in Zebrafish Ovary: Potential Involvement of Oxidative/nitrosative Stress, Inflammatory and Apoptotic Mediators.” Environmental Pollution 267 (December): 115692.
Mu, Xiyan, Suzhen Qi, Jia Liu, Hui Wang, Lilai Yuan, Le Qian, Tiejun Li, et al. 2022. “Environmental Level of Bisphenol F Induced Reproductive Toxicity toward Zebrafish.” The Science of the Total Environment 806 (Pt 1): 149992.
Zhao, Fan, Kun Li, Lijing Zhao, Jian Liu, Qi Suo, Jing Zhao, Hebin Wang, and Shuhua Zhao. 2014. “Effect of Nrf2 on Rat Ovarian Tissues against Atrazine-Induced Anti-Oxidative Response.” International Journal of Clinical and Experimental Pathology 7 (6): 2780–89.
Farombi, E. O., S. O. Abarikwu, A. C. Adesiyan, and T. O. Oyejola. 2013. “Quercetin Exacerbates the Effects of Subacute Treatment of Atrazine on Reproductive Tissue Antioxidant Defence System, Lipid Peroxidation and Sperm Quality in Rats.” Andrologia 45 (4): 256–65.
Abdel Aziz, Rabie L., Ahmed Abdel-Wahab, Fatma I. Abo El-Ela, Nour El-Houda Y. Hassan, El-Shaymaa El-Nahass, Marwa A. Ibrahim, and Abdel-Tawab A. Y. Khalil. 2018. “Dose- Dependent Ameliorative Effects of Quercetin and L-Carnitine against Atrazine- Induced Reproductive Toxicity in Adult Male Albino Rats.” Biomedicine & Pharmacotherapy = Biomedecine & Pharmacotherapie 102 (June): 855–64.
Adesiyan, Adebukola C., Titilola O. Oyejola, Sunny O. Abarikwu, Matthew O. Oyeyemi, and Ebenezer O. Farombi. 2011. “Selenium Provides Protection to the Liver but Not the Reproductive Organs in an Atrazine-Model of Experimental Toxicity.” Experimental and Toxicologic Pathology: Official Journal of the Gesellschaft Fur Toxikologische Pathologie 63 (3): 201–7.
Kalia, Sumiti, and M. P. Bansal. 2008. “Diethyl Maleate-Induced Oxidative Stress Leads to Testicular Germ Cell Apoptosis Involving Bax and Bcl-2.” Journal of Biochemical and Molecular Toxicology 22 (6): 371–81.
Kaur, Parminder, Sumiti Kalia, and Mohinder P. Bansal. 2006. “Effect of Diethyl Maleate Induced Oxidative Stress on Male Reproductive Activity in Mice: Redox Active Enzymes and Transcription Factors Expression.” Molecular and Cellular Biochemistry 291 (1-2): 55–61.
Boujbiha, Mohamed Ali, Khaled Hamden, Fadhel Guermazi, Ali Bouslama, Asma Omezzine, Abdelaziz Kammoun, and Abdelfattah El Feki. 2009. “Testicular Toxicity in Mercuric Chloride Treated Rats: Association with Oxidative Stress.” Reproductive Toxicology 28 (1): 81–89.
Rizzetti, Danize Aparecida, Caroline Silveira Martinez, Alyne Goulart Escobar, Taiz Martins da Silva, José Antonio Uranga-Ocio, Franck Maciel Peçanha, Dalton Valentim Vassallo, Marta Miguel Castro, and Giulia Alessandra Wiggers. 2017. “Egg White-Derived Peptides Prevent Male Reproductive Dysfunction Induced by Mercury in Rats.” Food and Chemical Toxicology: An International Journal Published for the British Industrial Biological Research Association 100 (February): 253–64.
Ibrahim, Ahmed Th A., Mahdi Banaee, and Antoni Sureda. 2019. “Selenium Protection against Mercury Toxicity on the Male Reproductive System of Clarias Gariepinus.” Comparative Biochemistry and Physiology. Toxicology & Pharmacology: CBP 225 (November): 108583.
Gomez, E., D. S. Irvine, and R. J. Aitken. 1998. “Evaluation of a Spectrophotometric Assay for the Measurement of Malondialdehyde and 4-Hydroxyalkenals in Human Spermatozoa: Relationships with Semen Quality and Sperm Function.” International Journal of Andrology 21 (2): 81–94.
Hsieh, Yao-Yuan, Chi-Chen Chang, and Chich-Sheng Lin. 2006. “Seminal Malondialdehyde Concentration but Not Glutathione Peroxidase Activity Is Negatively Correlated with Seminal Concentration and Motility.” International Journal of Biological Sciences 2 (1): 23–29.
Aitken, R. John, Jordana K. Wingate, Geoffry N. De Iuliis, and Eileen A. McLaughlin. 2007. “Analysis of Lipid Peroxidation in Human Spermatozoa Using BODIPY C11.” Molecular Human Reproduction 13 (4): 203–11.
Mihalas, Bettina P., Geoffry N. De Iuliis, Kate A. Redgrove, Eileen A. McLaughlin, and Brett Nixon. 2017. “The Lipid Peroxidation Product 4-Hydroxynonenal Contributes to Oxidative Stress-Mediated Deterioration of the Ageing Oocyte.” Scientific Reports 7 (1): 6247.
Abarikwu, S. O., E. O. Farombi, and A. B. Pant. 2011. “Biflavanone-Kolaviron Protects Human Dopaminergic SH-SY5Y Cells against Atrazine Induced Toxic Insult.” Toxicology in Vitro: An International Journal Published in Association with BIBRA 25 (4): 848–58.